Polypeptide chain elongation in Orientia tsutsugamushi (strain Boryong) (Rickettsia tsutsugamushi)

Class: Protein biosynthesis

Member: Elongation factor P, gene efp (OTBS_0947), UniProt A5CDP1
  Location: Cytoplasm
  Function: Involved in peptide bond synthesis. Stimulates efficient translation and peptide-bond synthesis on native or reconstituted 70S ribosomes in vitro. Probably functions indirectly by altering the affinity of the ribosome for aminoacyl-tRNA, thus increasing their reactivity as acceptors for peptidyl transferase.
  Evidence for the pathway: by sequence model
